Mitochondrial tRNA-specific 2-thiouridylase 1 (SLM3, YDL033C, UniProt Q12093); also called Mitochondrial translation optimization protein 2, Synthetic lethal with MSS4 3

Organism: Saccharomyces cerevisiae S288C
EC: 2.8.1.13
Location: Mitochondrion
General function: Translation, ribosomal structure and biogenesis
Specific function: Catalyzes the 2-thiolation of uridine at the wobble position (U34) of mitochondrial tRNA(Lys), tRNA(Glu) and tRNA(Gln). Required for the formation of 5-taurinomethyl-2- thiouridine (tm5s2U) of mitochondrial tRNA(Lys), tRNA(Glu), and tRNA(Gln) at the wobble position. ATP is required to activate the C2 atom of the wobble base

Metabolites
S-Adenosylhomocysteine; S-Adenosyl-L-methionine

Gene Ontology
Component: cell part; intracellular part; cytoplasm
Function: catalytic activity; transferase activity
Process: ncRNA metabolic process; tRNA metabolic process; tRNA processing; metabolic process; macromolecule metabolic process; cellular macromolecule metabolic process; RNA metabolic process

References
PMID 14562106, PMID 10592175, PMID 17706197, PMID 15944150, PMID 15509579, PMID 9169867